The Putative ABC3 Auxiliary Protein (ABC3-AP) Family (TC 9.B.323)
============================================================

Transporter Classification Database family. Class 9: Incompletely Characterized Transport Systems; subclass 9.B: Putative transport proteins.

The Putative ABC3 Auxiliary Protein (ABC3-AP) Family

The proteins of this family usually have two TMSs, one N-terminal, and one C-terminal. Many but by no means all of them cluster with complete ABC3-type transport systems, most in archaea, but also many in firmicutes and actinobacteria (see several ABC3 system listed under TC# 3.A.1.122). They have a wide range of sizes, from about 300 to about 1000 aas. They are more sequence divergent than the membrane proteins of the ABC3 systems with which they possibly function. The genes for the putative auxiliary proteins are often in an operon together with the membrane exporter and the ATPase, with the auxililary protein encoded by the middle gene. This is the COG1361 family. Some of these proteins are annotated as 'S-layer proteins' or 'ABC transporter' or 'exo-alpha-silalidase' in the NCBI database.